Cross talk between the SphKs-S1P-S1PRs axis and the TGFB1signaling pathway in fibrosis
PMC6230725
